Dronabinol
organism not stated, Comparative Toxicogenomics Database, MeSH D013759

Dronabinol binds to protein:
- CNR1, CNR2 (PMID 22851303)
- PPARG (PMID 22971837)

Dronabinol results in decreased sumoylation of protein:
- CNR1, TP53 (PMID 19819240)

Dronabinol results in increased expression of protein:
- MDM2, SUMO1 (PMID 19819240)

Dronabinol results in decreased activity of protein:
- CNR1 (PMID 10101241)

Dronabinol results in decreased expression of mRNA:
- CNR1 (PMID 10101241)

Dronabinol results in increased activity of protein:
- OPRM1 (PMID 10101241)

Dronabinol results in increased expression of mRNA:
- PENK (PMID 10101241)

Dronabinol results in increased activity of:
- PPARG (PMID 19285060)

Interactions in context:
- CNR1 affects the reaction [Dronabinol results in decreased sumoylation of TP53 protein] (PMID 19819240)
- Dronabinol binds to and results in increased activity of CNR1 protein (PMID 23494106)
- [Dronabinol binds to CNR1 protein] which results in decreased abundance of Cyclic AMP (PMID 22851303)
- [Dronabinol binds to CNR2 protein] which results in decreased abundance of Cyclic AMP (PMID 22851303)
- Dronabinol inhibits the reaction [Cocaine inhibits the reaction [Glycine results in increased activity of GLRA1 protein]] (PMID 32209479)
